Relations between molecules in a Homo sapiens pathway from NCI Pathway Interaction Database (part 3 of 3).
The pairs below are inferred automatically from reactions and complexes. Any citations are for those, not for the pair itself.

- PLCG2 changes the state of ARFGAP1 [PMID 1319997, 1708307, 2558572, 3144974, 8125934, 8316840 and 21 more]; CALM1, CALM2, CALM3 [PMID 1319997, 1708307, 2558572, 3144974, 8125934, 8316840 and 23 more]; CHN2 [PMID 1319997, 1708307, 2558572, 3144974, 8125934, 8316840 and 21 more]; HRAS [PMID 1319997, 1379346, 1708307, 2558572, 3144974, 7637786 and 51 more]; KRAS [PMID 1319997, 1708307, 2558572, 3144974, 8125934, 8316840 and 23 more]; NFATC2 [PMID 1319997, 1708307, 2558572, 3144974, 8125934, 8316840 and 21 more]; NRAS [PMID 1319997, 1379346, 1708307, 2558572, 3144974, 8125934 and 31 more]; PRKCA [PMID 1319997, 1333955, 1334462, 1374290, 1376928, 1599430 and 71 more]; PRKCB [PMID 1319997, 1333955, 1334462, 1374290, 1376928, 1599430 and 63 more]; PRKCD [PMID 1319997, 1333955, 1334462, 1374290, 1376928, 1599430 and 72 more]; PRKCE [PMID 1319997, 1333955, 1334462, 1374290, 1376928, 1599430 and 63 more]; PRKCG [PMID 1319997, 1333955, 1374290, 1376928, 1599430, 1644792 and 51 more]; PRKCH [PMID 1319997, 1333955, 1374290, 1376928, 1599430, 1644792 and 48 more]; PRKCQ [PMID 1319997, 1333955, 1334462, 1374290, 1376928, 1599430 and 65 more]; PRRT2 [PMID 1319997, 1708307, 2558572, 3144974, 8125934, 8316840 and 22 more]; RASGRP1 [PMID 1319997, 1333955, 1334462, 1374290, 1376928, 1599430 and 66 more]; RASGRP2 [PMID 1319997, 1333955, 1334462, 1374290, 1376928, 1599430 and 60 more]; RRAS [PMID 1319997, 1708307, 2558572, 3144974, 8125934, 8316840 and 29 more]; TRPC3 [PMID 1319997, 1333955, 1334462, 1374290, 1376928, 1599430 and 61 more].
- PRKACA changes the state of CTNNA1 [PMID 10376602, 10376603, 10908731, 11029009, 11029403, 11044445 and 14 more]; CTNNB1 [PMID 9065402, 10376602, 10376603, 10908731, 11029009, 11029403 and 185 more]; PRKG1 [PMID 10376602, 10376603, 10908731, 11029009, 11029403, 11044445 and 14 more].
- PRKCA changes the state of MAPK1, MAPK3 [PMID 1330321, 7898932, 7992057, 8223433, 8226933, 8248196 and 70 more].
- PRKCQ changes the state of CALM1, CALM2, CALM3 [PMID 1883394, 8125934, 9846481, 10677043, 11287959, 11972023 and 13 more]; MAPK1, MAPK3 [PMID 1330321, 1381507, 1883394, 7898932, 7992057, 8125934 and 88 more]; PRKCA [PMID 1883394, 8125934, 8486706, 8903320, 9296496, 9398617 and 21 more]; PRKCB [PMID 1883394, 8125934, 8903320, 9296496, 9846481, 10327068 and 16 more].
- PTPN11 changes the state of ABI1 [PMID 1374684, 1381348, 1652056, 2466336, 2833705, 7543144 and 163 more]; ABI2, WASF1 [PMID 1374684, 1381348, 1652056, 2466336, 2833705, 7543144 and 151 more]; ADAP1 [PMID 1652056, 7982920, 8052307, 9029085, 9307042, 9593664 and 24 more]; AKT1 [PMID 1374684, 1381348, 1652056, 2466336, 2833705, 7543144 and 193 more]; AKT2 [PMID 1374684, 1381348, 1652056, 2466336, 2833705, 7543144 and 149 more]; AKT3 [PMID 1374684, 1381348, 1652056, 2466336, 2833705, 7543144 and 144 more]; APC, ARHGEF4 [PMID 1652056, 7982920, 8052307, 9029085, 9307042, 9593664 and 24 more]; ARAP3 [PMID 1652056, 7982920, 8052307, 9029085, 9307042, 9593664 and 24 more]; ARF6 [PMID 1652056, 7982920, 8052307, 9029085, 9307042, 9593664 and 27 more]; BRK1, CYFIP2, NCKAP1, WASF2 [PMID 1374684, 1381348, 1652056, 2466336, 2833705, 7543144 and 159 more]; BTK [PMID 1374684, 1381348, 1652056, 2466336, 2833705, 7543144 and 159 more]; CTNNA1, CTNNB1 [PMID 10376602, 10376603, 10908731, 11029009, 11029403, 11044445 and 14 more]; CYTH1 [PMID 1652056, 7982920, 8052307, 9029085, 9072969, 9307042 and 25 more]; CYTH2 [PMID 1652056, 7982920, 8052307, 9029085, 9072969, 9307042 and 27 more]; CYTH3 [PMID 1652056, 7982920, 8052307, 9029085, 9072969, 9307042 and 28 more]; DOK1 [PMID 1652056, 7982920, 8052307, 9029085, 9307042, 9593664 and 25 more]; EPS8 [PMID 1652056, 7982920, 8052307, 9029085, 9307042, 9593664 and 29 more]; GAB1 [PMID 1374684, 1381348, 1652056, 2466336, 2833705, 7543144 and 152 more]; GSN [PMID 1652056, 7982920, 8052307, 8744948, 9029085, 9307042 and 24 more]; HRAS [PMID 1371879, 1377053, 1549362, 1569084, 1604323, 1652056 and 177 more]; ITK [PMID 1374684, 1381348, 1652056, 2466336, 2833705, 7543144 and 147 more]; MTOR [PMID 1652056, 7982920, 8052307, 9029085, 9307042, 9593664 and 27 more]; PDPK1 [PMID 1374684, 1381348, 1652056, 2466336, 2833705, 7543144 and 146 more]; PIK3CA [PMID 1652056, 7982920, 8052307, 9029085, 9307042, 9593664 and 25 more]; PRKG1 [PMID 10376602, 10376603, 10908731, 11029009, 11029403, 11044445 and 14 more]; RAC1 [PMID 1374684, 1381348, 1652056, 2466336, 2833705, 7543144 and 194 more]; SGK1 [PMID 1652056, 7982920, 8052307, 9029085, 9307042, 9593664 and 25 more]; SOS1 [PMID 1374684, 1381348, 1652056, 2466336, 2833705, 7543144 and 171 more]; VAV2 [PMID 1374684, 1381348, 1652056, 2466336, 2833705, 7543144 and 155 more].
- SOS1 changes the state of ABI1, BRK1, CYFIP2, NCKAP1, WASF2 [PMID 1374684, 1381348, 1652056, 2466336, 2833705, 7543144 and 159 more]; ABI2, WASF1 [PMID 1374684, 1381348, 1652056, 2466336, 2833705, 7543144 and 151 more]; ADAP1 [PMID 1652056, 7982920, 8052307, 9029085, 9307042, 9593664 and 24 more]; AKT1 [PMID 1374684, 1381348, 1652056, 2466336, 2833705, 7543144 and 193 more]; AKT2 [PMID 1374684, 1381348, 1652056, 2466336, 2833705, 7543144 and 149 more]; AKT3 [PMID 1374684, 1381348, 1652056, 2466336, 2833705, 7543144 and 144 more]; APC, ARHGEF4 [PMID 1652056, 7982920, 8052307, 9029085, 9307042, 9593664 and 24 more]; ARAP3 [PMID 1652056, 7982920, 8052307, 9029085, 9307042, 9593664 and 24 more]; ARF6 [PMID 1652056, 7982920, 8052307, 9029085, 9307042, 9593664 and 27 more]; BTK [PMID 1374684, 1381348, 1652056, 2466336, 2833705, 7518558 and 152 more]; CYTH1 [PMID 1652056, 7982920, 8052307, 9029085, 9072969, 9307042 and 25 more]; CYTH2 [PMID 1652056, 7982920, 8052307, 9029085, 9072969, 9307042 and 27 more]; CYTH3 [PMID 1652056, 7982920, 8052307, 9029085, 9072969, 9307042 and 28 more]; DOK1 [PMID 1652056, 7982920, 8052307, 9029085, 9307042, 9593664 and 26 more]; GAB1 [PMID 1374684, 1381348, 1652056, 2466336, 2833705, 7543144 and 147 more]; GSN [PMID 1652056, 7982920, 8052307, 8744948, 9029085, 9307042 and 24 more]; HRAS [PMID 1371879, 1377053, 1379346, 1460037, 1532814, 1549362 and 261 more]; ITK [PMID 1652056, 7518558, 7982920, 8052307, 8629002, 8630736 and 29 more]; MTOR [PMID 1614535, 1652056, 7982920, 8052307, 9029085, 9307042 and 30 more]; PDPK1 [PMID 1374684, 1381348, 1652056, 2466336, 2833705, 7543144 and 146 more]; PIK3CA [PMID 1375946, 1381348, 1652056, 1718989, 7499247, 7513258 and 55 more]; RAC1 [PMID 1374684, 1381348, 1652056, 2466336, 2833705, 7479768 and 369 more]; SGK1 [PMID 1652056, 7982920, 8052307, 9029085, 9307042, 9593664 and 25 more]; VAV2 [PMID 1374684, 1381348, 1652056, 2466336, 2833705, 7543144 and 145 more].
- SRC changes the state of ABI1 [PMID 1374684, 1381348, 1652056, 2466336, 2833705, 7543144 and 163 more]; ABI2 [PMID 1374684, 1381348, 1652056, 2466336, 2833705, 7543144 and 151 more]; ADAP1 [PMID 1652056, 7982920, 8052307, 9029085, 9307042, 9593664 and 24 more]; AKT1 [PMID 1374684, 1381348, 1652056, 2466336, 2833705, 7543144 and 192 more]; AKT2 [PMID 1374684, 1381348, 1652056, 2466336, 2833705, 7543144 and 152 more]; AKT3 [PMID 1374684, 1381348, 1652056, 2466336, 2833705, 7543144 and 147 more]; APC [PMID 1652056, 7982920, 8052307, 9029085, 9307042, 9593664 and 24 more]; ARAP3 [PMID 1652056, 7982920, 8052307, 9029085, 9307042, 9593664 and 24 more]; ARF6 [PMID 1652056, 7982920, 8052307, 9029085, 9307042, 9417041 and 39 more]; ARFGAP1 [PMID 1708307, 8125934, 8316840, 8903320, 9115251, 9388229 and 14 more]; ARHGEF4 [PMID 1652056, 7982920, 8052307, 9029085, 9307042, 9593664 and 25 more]; BRK1, CYFIP2, NCKAP1, WASF2 [PMID 1374684, 1381348, 1652056, 2466336, 2833705, 7543144 and 159 more]; BTK [PMID 1374684, 1381348, 1652056, 2466336, 2833705, 7543144 and 159 more]; CALM1, CALM2, CALM3 [PMID 1708307, 8125934, 8316840, 8639568, 8903320, 9115251 and 21 more]; CHN2 [PMID 1708307, 8125934, 8316840, 8903320, 9115251, 9398617 and 15 more]; CYTH1 [PMID 1652056, 7982920, 8052307, 9029085, 9072969, 9307042 and 25 more]; CYTH2 [PMID 1652056, 7982920, 8052307, 9029085, 9072969, 9307042 and 27 more]; CYTH3 [PMID 1652056, 7982920, 8052307, 9029085, 9072969, 9307042 and 28 more]; DOK1 [PMID 1652056, 7982920, 8052307, 9029085, 9307042, 9593664 and 47 more]; EPS8 [PMID 1652056, 7982920, 8052307, 9029085, 9307042, 9593664 and 52 more]; GAB1 [PMID 1374684, 1381348, 1652056, 2466336, 2833705, 7543144 and 202 more]; GSN [PMID 1652056, 7982920, 8052307, 8744948, 9029085, 9307042 and 27 more]; HRAS [PMID 1379346, 1549362, 1604323, 1652056, 1708307, 2116237 and 169 more]; ITK [PMID 1374684, 1381348, 1652056, 2466336, 2833705, 7543144 and 147 more]; KRAS [PMID 1604323, 1708307, 7542586, 7898932, 8125934, 8223433 and 82 more]; MTOR [PMID 1652056, 7982920, 8052307, 9029085, 9307042, 9593664 and 27 more]; NFATC2 [PMID 1708307, 8125934, 8316840, 8903320, 9115251, 9398617 and 14 more]; NRAS [PMID 1379346, 1604323, 1708307, 7542586, 7898932, 8125934 and 87 more]; PDPK1 [PMID 1374684, 1381348, 1652056, 2466336, 2833705, 7543144 and 154 more]; PIK3CA [PMID 1652056, 7982920, 8052307, 9029085, 9307042, 9593664 and 35 more].
- SRC changes the state of PRKCA [PMID 1334462, 1708307, 2196173, 8125934, 8316840, 8319594 and 26 more]; PRKCB [PMID 1334462, 1708307, 2196173, 8125934, 8316840, 8319594 and 20 more]; PRKCD [PMID 1334462, 1708307, 2196173, 7499357, 7935392, 8125934 and 103 more]; PRKCE [PMID 1334462, 1708307, 2196173, 7737351, 8125934, 8316840 and 25 more]; PRKCG [PMID 1708307, 8125934, 8316840, 8319594, 8903320, 9115251 and 16 more]; PRKCH [PMID 1708307, 8125934, 8316840, 8319594, 8903320, 9115251 and 14 more]; PRKCQ [PMID 1334462, 1708307, 2196173, 3919143, 8125934, 8316840 and 27 more]; PRRT2 [PMID 1708307, 8125934, 8316840, 8903320, 9115251, 9398617 and 15 more]; RAC1 [PMID 1374684, 1381348, 1652056, 2466336, 2833705, 7479768 and 323 more]; RASGRP1 [PMID 1334462, 1708307, 2196173, 8125934, 8316840, 8903320 and 21 more]; RASGRP2 [PMID 1334462, 1708307, 2196173, 8125934, 8316840, 8903320 and 21 more]; RRAS [PMID 1708307, 7997267, 8125934, 8316840, 8903320, 9032297 and 29 more]; SGK1 [PMID 1652056, 7982920, 8052307, 9029085, 9307042, 9593664 and 25 more]; SOS1 [PMID 1374684, 1381348, 1652056, 2466336, 2833705, 7543144 and 167 more]; TRPC3 [PMID 1334462, 1708307, 2196173, 8125934, 8316840, 8903320 and 19 more]; VAV2 [PMID 1374684, 1381348, 1652056, 2466336, 2833705, 7543144 and 164 more]; WASF1 [PMID 1374684, 1381348, 1652056, 2466336, 2833705, 7543144 and 152 more].
- SYK changes the state of ARFGAP1 [PMID 1319997, 1708307, 2558572, 3144974, 8125934, 8316840 and 21 more]; CALM1, CALM2, CALM3 [PMID 1319997, 1708307, 2558572, 3144974, 8125934, 8316840 and 23 more]; CHN2 [PMID 1319997, 1708307, 2558572, 3144974, 8125934, 8316840 and 21 more]; HRAS [PMID 1319997, 1379346, 1708307, 2558572, 3144974, 7637786 and 51 more]; KRAS [PMID 1319997, 1708307, 2558572, 3144974, 8125934, 8316840 and 27 more]; NFATC2 [PMID 1319997, 1708307, 2558572, 3144974, 8125934, 8316840 and 21 more]; NRAS [PMID 1319997, 1379346, 1708307, 2558572, 3144974, 8125934 and 31 more]; PRKCA [PMID 1319997, 1374290, 1376928, 1599430, 1705565, 1708307 and 48 more]; PRKCB [PMID 1319997, 1374290, 1376928, 1599430, 1705565, 1708307 and 39 more]; PRKCD [PMID 1319997, 1374290, 1376928, 1599430, 1705565, 1708307 and 38 more]; PRKCE [PMID 1319997, 1374290, 1376928, 1599430, 1705565, 1708307 and 38 more]; PRKCG [PMID 1319997, 1374290, 1376928, 1599430, 1705565, 1708307 and 35 more]; PRKCH [PMID 1319997, 1374290, 1376928, 1599430, 1705565, 1708307 and 32 more]; PRKCQ [PMID 1319997, 1374290, 1376928, 1599430, 1705565, 1708307 and 38 more]; PRRT2 [PMID 1319997, 1708307, 2558572, 3144974, 8125934, 8316840 and 22 more]; RASGRP1 [PMID 1319997, 1374290, 1376928, 1599430, 1705565, 1708307 and 40 more]; RASGRP2 [PMID 1319997, 1374290, 1376928, 1599430, 1705565, 1708307 and 34 more]; RRAS [PMID 1319997, 1708307, 2558572, 3144974, 8125934, 8316840 and 29 more]; TRPC3 [PMID 1319997, 1374290, 1376928, 1599430, 1705565, 1708307 and 36 more].
- TRPC3 changes the state of CALM1 [PMID 1309948, 1883394, 2457808, 2844759, 5961668, 6122609 and 83 more]; CALM2, CALM3 [PMID 1883394, 8125934, 9846481, 10677043, 11287959, 11972023 and 13 more]; MAPK1, MAPK3 [PMID 1330321, 1883394, 7898932, 7992057, 8125934, 8223433 and 84 more]; PRKCA [PMID 1309948, 1883394, 2457808, 2844759, 5961668, 6218823 and 82 more]; PRKCB [PMID 1309948, 1883394, 2457808, 2844759, 5961668, 6218823 and 76 more].
- VAV1 changes the state of ABI1 [PMID 1372019, 1374684, 1381348, 1652056, 2466336, 2833705 and 168 more]; ABI2, WASF1 [PMID 1372019, 1374684, 1381348, 1652056, 2466336, 2833705 and 156 more]; ADAP1 [PMID 1652056, 7982920, 8052307, 9029085, 9307042, 9593664 and 24 more]; AKT1 [PMID 1372019, 1374684, 1381348, 1652056, 2466336, 2833705 and 188 more]; AKT2 [PMID 1372019, 1374684, 1381348, 1652056, 2466336, 2833705 and 154 more]; AKT3 [PMID 1372019, 1374684, 1381348, 1652056, 2466336, 2833705 and 149 more]; APC, ARHGEF4 [PMID 1652056, 7982920, 8052307, 9029085, 9307042, 9593664 and 24 more]; ARAP3 [PMID 1652056, 7982920, 8052307, 9029085, 9307042, 9593664 and 24 more]; ARF6 [PMID 1652056, 7982920, 8052307, 9029085, 9307042, 9593664 and 27 more]; ARFGAP1 [PMID 1708307, 8125934, 8316840, 8903320, 9115251, 9388229 and 14 more]; BRK1, CYFIP2, NCKAP1, WASF2 [PMID 1372019, 1374684, 1381348, 1652056, 2466336, 2833705 and 164 more]; BTK [PMID 1372019, 1374684, 1381348, 1652056, 2466336, 2833705 and 161 more]; CALM1, CALM2, CALM3 [PMID 1708307, 8125934, 8316840, 8903320, 9115251, 9398617 and 16 more]; CHN2 [PMID 1708307, 8125934, 8316840, 8903320, 9115251, 9398617 and 14 more]; CYTH1 [PMID 1652056, 7982920, 8052307, 9029085, 9072969, 9307042 and 25 more]; CYTH2 [PMID 1652056, 7982920, 8052307, 9029085, 9072969, 9307042 and 27 more]; CYTH3 [PMID 1652056, 7982920, 8052307, 9029085, 9072969, 9307042 and 28 more]; DOK1 [PMID 1652056, 7982920, 8052307, 9029085, 9307042, 9593664 and 25 more]; EPS8 [PMID 1652056, 7982920, 8052307, 9029085, 9307042, 9593664 and 29 more]; GAB1 [PMID 1372019, 1374684, 1381348, 1652056, 2466336, 2833705 and 152 more]; GSN [PMID 1652056, 7982920, 8052307, 8744948, 9029085, 9307042 and 24 more]; HRAS [PMID 1371879, 1377053, 1379346, 1549362, 1569084, 1652056 and 202 more]; ITK [PMID 1652056, 7518558, 7982920, 8052307, 8629002, 8630736 and 29 more]; KRAS [PMID 1371879, 1377053, 1569084, 1708307, 1721591, 1898771 and 117 more]; MTOR [PMID 1652056, 7982920, 8052307, 9029085, 9307042, 9593664 and 27 more]; NFATC2 [PMID 1708307, 8125934, 8316840, 8903320, 9115251, 9398617 and 14 more]; NRAS [PMID 1371879, 1377053, 1379346, 1569084, 1708307, 1721591 and 125 more]; PDPK1 [PMID 1372019, 1374684, 1381348, 1652056, 2466336, 2833705 and 151 more]; PIK3CA [PMID 1375946, 1381348, 1652056, 1718989, 7499247, 7513258 and 55 more]; PRKCA [PMID 1374290, 1376928, 1599430, 1705565, 1708307, 2011584 and 47 more].
- VAV1 changes the state of PRKCB [PMID 1374290, 1376928, 1599430, 1705565, 1708307, 2011584 and 38 more]; PRKCD [PMID 1374290, 1376928, 1599430, 1705565, 1708307, 2011584 and 47 more]; PRKCE [PMID 1374290, 1376928, 1599430, 1705565, 1708307, 2011584 and 38 more]; PRKCG [PMID 1374290, 1376928, 1599430, 1705565, 1708307, 2011584 and 28 more]; PRKCH [PMID 1374290, 1376928, 1599430, 1705565, 1708307, 2011584 and 25 more]; PRKCQ [PMID 1374290, 1376928, 1599430, 1705565, 1708307, 2011584 and 40 more]; PRRT2 [PMID 1708307, 8125934, 8316840, 8903320, 9115251, 9398617 and 15 more]; RAC1 [PMID 1372019, 1374684, 1381348, 1652056, 2466336, 2833705 and 385 more]; RASGRP1 [PMID 1374290, 1376928, 1599430, 1705565, 1708307, 2011584 and 41 more]; RASGRP2 [PMID 1374290, 1376928, 1599430, 1705565, 1708307, 2011584 and 35 more]; RRAS [PMID 1708307, 8125934, 8316840, 8903320, 9115251, 9228027 and 22 more]; SGK1 [PMID 1652056, 7982920, 8052307, 9029085, 9307042, 9593664 and 25 more]; SOS1 [PMID 1372019, 1374684, 1381348, 1652056, 2466336, 2833705 and 158 more]; TRPC3 [PMID 1374290, 1376928, 1599430, 1705565, 1708307, 2011584 and 36 more]; VAV2 [PMID 1372019, 1374684, 1381348, 1652056, 2466336, 2833705 and 152 more].
- YES1 changes the state of ARFGAP1 [PMID 1708307, 8125934, 8316840, 8903320, 9115251, 9388229 and 14 more]; CALM1, CALM2, CALM3 [PMID 1708307, 8125934, 8316840, 8903320, 9115251, 9398617 and 16 more]; CHN2 [PMID 1708307, 8125934, 8316840, 8903320, 9115251, 9398617 and 14 more]; HRAS [PMID 1379346, 1708307, 7637786, 7684828, 7828890, 8125934 and 44 more]; KRAS [PMID 1708307, 8125934, 8316840, 8903320, 9115251, 9398617 and 18 more]; NFATC2 [PMID 1708307, 8125934, 8316840, 8903320, 9115251, 9398617 and 14 more]; NRAS [PMID 1379346, 1708307, 8125934, 8316840, 8903320, 9115251 and 24 more]; PRKCA [PMID 1334462, 1708307, 2196173, 8125934, 8316840, 8319594 and 26 more]; PRKCB [PMID 1334462, 1708307, 2196173, 8125934, 8316840, 8319594 and 20 more]; PRKCD [PMID 1334462, 1708307, 2196173, 7499357, 7935392, 8125934 and 35 more]; PRKCE [PMID 1334462, 1708307, 2196173, 7737351, 8125934, 8316840 and 25 more]; PRKCG [PMID 1708307, 8125934, 8316840, 8319594, 8903320, 9115251 and 16 more]; PRKCH [PMID 1708307, 8125934, 8316840, 8319594, 8903320, 9115251 and 14 more]; PRKCQ [PMID 1334462, 1708307, 2196173, 3919143, 8125934, 8316840 and 27 more]; PRRT2 [PMID 1708307, 8125934, 8316840, 8903320, 9115251, 9398617 and 15 more]; RASGRP1 [PMID 1334462, 1708307, 2196173, 8125934, 8316840, 8903320 and 21 more]; RASGRP2 [PMID 1334462, 1708307, 2196173, 8125934, 8316840, 8903320 and 21 more]; RRAS [PMID 1708307, 7997267, 8125934, 8316840, 8903320, 9032297 and 26 more]; TRPC3 [PMID 1334462, 1708307, 2196173, 8125934, 8316840, 8903320 and 19 more].
- ZAP70 changes the state of ARFGAP1 [PMID 1708307, 8125934, 8316840, 8903320, 9115251, 9388229 and 14 more]; CALM1, CALM2, CALM3 [PMID 1708307, 1883394, 8125934, 8316840, 8903320, 9115251 and 31 more]; CHN2 [PMID 1708307, 8125934, 8316840, 8903320, 9115251, 9398617 and 14 more]; HRAS [PMID 1379346, 1708307, 7637786, 7684828, 7828890, 8125934 and 44 more]; KRAS [PMID 1708307, 8125934, 8316840, 8903320, 9115251, 9398617 and 16 more]; MAPK1, MAPK3 [PMID 1330321, 1883394, 7898932, 7992057, 8125934, 8223433 and 84 more]; NFATC2 [PMID 1708307, 1883394, 8125934, 8316840, 8903320, 9115251 and 32 more]; NRAS [PMID 1379346, 1708307, 8125934, 8316840, 8903320, 9115251 and 24 more]; PRKCA [PMID 1708307, 1883394, 8125934, 8316840, 8319594, 8486706 and 37 more]; PRKCB [PMID 1708307, 1883394, 8125934, 8316840, 8319594, 8903320 and 33 more]; PRKCD [PMID 1708307, 1883394, 7935392, 8125934, 8316840, 8319594 and 37 more]; PRKCE [PMID 1708307, 7737351, 8125934, 8316840, 8319594, 8486706 and 20 more]; PRKCG [PMID 1708307, 1883394, 8125934, 8316840, 8319594, 8903320 and 31 more]; PRKCH [PMID 1708307, 8125934, 8316840, 8319594, 8903320, 9115251 and 14 more]; PRKCQ [PMID 1708307, 3919143, 8125934, 8316840, 8319594, 8903320 and 20 more]; PRRT2 [PMID 1708307, 1883394, 8125934, 8316840, 8903320, 9115251 and 30 more]; RASGRP1 [PMID 1708307, 8125934, 8316840, 8903320, 9115251, 9398617 and 15 more]; RASGRP2 [PMID 1708307, 1883394, 8125934, 8316840, 8903320, 9115251 and 30 more]; RRAS [PMID 1708307, 8125934, 8316840, 8903320, 9115251, 9228027 and 22 more]; TRPC3 [PMID 1708307, 8125934, 8316840, 8903320, 9115251, 9398617 and 14 more].
- AKT1 controls phosphorylation of NOS3 [PMID 10376602, 10376603, 10671564, 10908731, 11029403, 11044445 and 113 more].
- Each of ARF6, PRKCA, PRKCB, PRRT2, SOS1 controls phosphorylation of MAPK1, MAPK3 [PMID 1330321, 7898932, 7992057, 8223433, 8226933, 8248196 and 68 more].
- Each of CALM1, CALM2, CALM3 controls phosphorylation of NOS3 [PMID 10376602, 10376603, 10908731, 11978735, 12171920, 16839566].
- Each of FLT1, VEGFB controls phosphorylation of RASA1 [PMID 7824266].
- PDPK1 controls phosphorylation of AKT1 [PMID 7637810, 8524413, 8617294, 8978681, 9065430, 9094314 and 1399 more].
- PIK3CA controls phosphorylation of AKT1 [PMID 8524413, 8617294, 8978681, 9065430, 9108028, 9109420 and 540 more].
- PRKACA controls phosphorylation of NOS3 [PMID 10376602, 10376603, 10671564, 10908731, 11029403, 11292821 and 117 more].
- Each of AKT1, CALM1, CALM2, CALM3, PRKACA controls transport of NOS3 [PMID 10376602, 10376603, 10908731, 11978735, 12171920, 16839566].
- Each of FLT1, PGF controls transport of PIK3CA, PIK3R1 [PMID 7508938, 8223433, 9600074, 9632797, 10362354, 10585289 and 6 more].
- PDPK1 controls transport of AKT1 [PMID 8524413, 8617294, 8978681, 9065430, 9094314, 9108028 and 28 more].
- PIK3CA controls transport of AKT1 [PMID 8524413, 8617294, 8978681, 9065430, 9108028, 9109420 and 15 more].
- HIF1A controls expression of FLT1 [PMID 9295307].
- L-arginine is consumed under control of GAB1, HSP90AA1, HSP90AB1, NOS2, NOS3, PRKACA, PTPN11 [PMID 10376602, 10376603, 10908731, 11029009, 11029403, 11044445 and 13 more].
- L-arginine is used to produce L-citrulline, nitric oxide [PMID 10376602, 10376603, 10908731, 11029009, 11029403, 11044445 and 13 more].
- Each of BLK, CBL, FGR, FYN, GRAP2, HCK, ITK, KIRREL1, LAT, LCK, LCP2, NPHS1, NPHS2, PDGFB, PDGFRB, SRC, VAV1, YES1, ZAP70 controls production of 1D-myo-inositol 1,4,5-trisphosphate [PMID 1708307, 8125934, 8316840, 8903320, 9115251, 9398617 and 13 more].
- Each of BLNK, BTK, LYN, SYK controls production of 1D-myo-inositol 1,4,5-trisphosphate [PMID 1319997, 1708307, 2558572, 3144974, 8125934, 8316840 and 20 more].
- Each of GAB1, HSP90AB1, PRKACA, PTPN11 controls production of L-citrulline, nitric oxide [PMID 10376602, 10376603, 10908731, 11029009, 11029403, 11044445 and 13 more].
- HSP90AA1 controls production of L-citrulline [PMID 10376602, 10376603, 10908731, 11029009, 11029403, 11044445 and 13 more]; nitric oxide [PMID 7526779, 8782602, 9173876, 10376602, 10376603, 10908731 and 22 more].
- NOS2 controls production of L-citrulline [PMID 10376602, 10376603, 10908731, 11029009, 11029403, 11044445 and 13 more]; nitric oxide [PMID 7526779, 7692964, 8782602, 8910438, 8975779, 9173876 and 89 more].
- NOS3 controls production of L-citrulline [PMID 7545544, 7558036, 10376602, 10376603, 10908731, 11029009 and 15 more]; nitric oxide [PMID 7515611, 7526779, 7545544, 7558036, 8782602, 9173876 and 42 more].
- Each of PLCB1, PLCB2, PLCB3 controls production of 1D-myo-inositol 1,4,5-trisphosphate [PMID 1319997, 1328213, 1708307, 2558572, 3144974, 7683662 and 35 more].
- PLCG1 controls production of 1D-myo-inositol 1,4,5-trisphosphate [PMID 1319997, 1708307, 2558572, 3144974, 7486687, 8050374 and 34 more].
- PLCG2 controls production of 1D-myo-inositol 1,4,5-trisphosphate [PMID 1319997, 1708307, 2558572, 3144974, 8125934, 8316840 and 28 more].
- Found in complexes with one another: CBL, CD2AP, FLT1, VEGFA.
- Found in complexes with one another: FLT1, NCK1, VEGFA.
- Found in complexes with one another: FLT1, NRP1, VEGFA.
- Found in complexes with one another: FLT1, NRP2, VEGFA.
- Found in complexes with one another: FLT1, PTPN11, VEGFA.
- Found in complexes with one another: FLT1, PGF.
- Found in complexes with one another: FLT1, VEGFB.
- Found in complexes with one another: CAV1, NOS3 [PMID 11425855, 16807357, 17127434].
- Found in complexes with one another: HSP90AA1, NOS3 [PMID 11425855].
- Found in complexes with one another: PIK3CA, PIK3R1 [PMID 10372961, 10508235, 11114738, 13678960, 14681455, 15689573 and 7 more].


Pathway: VEGFR1 specific signals